Alternate Carbon Metabolism in Lactococcus lactis
Subsystem of OptFlux repository model iNF518, a genome-scale metabolic model of Lactococcus lactis. It holds 6 reactions and 11 genes.

- Arbutin 6 phosphate + H2O => D Glucose 6 phosphate + Hydroquinone in the cytoplasm. Arbutin 6 phosphate glucohydrolase (EC 3.2.1.86), encoded by llmg_0441 or llmg_1455.
- Dihydroxyacetone + Phosphoenolpyruvate => Dihydroxyacetone_phosphate + Pyruvate in the cytoplasm. Dihydroxyacetone phosphotransferase (EC 2.7.1.121), encoded by (llmg_0255 and llmg_0257) and llmg_0258 and llmg_0126 and llmg_0127.
- 2 Deoxy D ribose 5 phosphate => Acetaldehyde + Glyceraldehyde 3 phosphate in the cytoplasm. deoxyribose phosphate aldolase (EC 4.1.2.4), encoded by llmg_1062.
- H2O + Lactose => D_Galactose + D_Glucose in the cytoplasm. lactase (EC 3.2.1.108, 3.2.1.23), encoded by llmg_1456.
- D Mannitol 1 phosphate + Nicotinamide adenine dinucleotide <=> D Fructose 6 phosphate + H + Nicotinamide adenine dinucleotide reduced in the cytoplasm. mannitol 1 phosphate 5 dehydrogenase (EC 1.1.1.17), encoded by llmg_0025.
- ATP + D_Ribose => ADP + H + alpha D Ribose 5 phosphate in the cytoplasm. ribokinase (EC 2.7.1.15), encoded by llmg_0785.

Genes: llmg_0441, llmg_1455, llmg_0255, llmg_0257, llmg_0258, llmg_0126, llmg_0127, llmg_1062, llmg_1456, llmg_0025, llmg_0785